Drug: Abiraterone acetate (JAN/USP)
KEGG drug D09701
Also called: Zytiga (TN)

## Properties
- Formula: C26H33NO2
- Exact mass: 391.2511
- Mol weight: 391.54

## Efficacy
- Antineoplastic, Androgen synthesis inhibitor

## Diseases
- Prostate cancer, castration-resistant
- Prostate cancer, castration-sensitive

## Targets
- CYP17A1

## Pathways of the targets
- Steroid hormone biosynthesis (hsa00140)

## Metabolism
- Enzyme: CYP3A4

## Class
- Antineoplastic
- DG01591  Androgen receptor antagonist
- DG01623  Steroid-type antiandrogen
- Metabolizing enzyme substrate
- DG01633  CYP3A/CYP3A4 substrate
- DG02913  CYP3A4 substrate

## Products
- ABIRATERONE ACETATE (American Health Packaging), ABIRATERONE ACETATE (Amneal Pharmaceuticals NY LLC), ABIRATERONE ACETATE (AvKARE), ABIRATERONE ACETATE (AvKARE), ABIRATERONE ACETATE (Apotex Corp.), ABIRATERONE ACETATE (Apotex Corp.), ABIRATERONE (BluePoint Laboratories), ABIRATERONE ACETATE (CELLTRION USA), ABIRATERONE ACETATE (Dr. Reddys Laboratories), ABIRATERONE ACETATE (Glenmark Pharmaceuticals), ABIRATERONE ACETATE (Golden State Medical Supply), ABIRATERONE (Hikma Pharmaceuticals USA), ABIRATERONE ACETATE (Janssen Biotech), ABIRATERONE (MSN LABORATORIES PRIVATE LIMITED), ABIRATERONE ACETATE (Major Pharmaceuticals), ABIRATERONE ACETATE (Mylan Institutional), ABIRATERONE ACETATE (Mylan Pharmaceuticals), ABIRATERONE ACETATE (NorthStar Rx LLC), ABIRATERONE (Novadoz Pharmaceuticals LLC), ABIRATERONE (PD-Rx Pharmaceuticals), ABIRATERONE ACETATE (Rising Pharmaceuticals), ABIRATERONE ACETATE (Teva Pharmaceuticals USA), ABIRATERONE ACETATE (Wockhardt USA LLC.)

## Classification
- Anatomical Therapeutic Chemical (ATC) classification > L ANTINEOPLASTIC AND IMMUNOMODULATING AGENTS > L02 ENDOCRINE THERAPY > L02B HORMONE ANTAGONISTS AND RELATED AGENTS > L02BX Other hormone antagonists and related agents > L02BX03 Abiraterone
- USP drug classification > Antineoplastics > Antiandrogens > Abiraterone
- Therapeutic category of drugs in Japan > 4  Agents affecting cellular function > 42  Antineoplastics > 429  Miscellaneous > 4291  Other Antitumors
- Drug groups > Antineoplastic > DG01591  Androgen receptor antagonist > DG01623  Steroid-type antiandrogen
- Drug groups > Metabolizing enzyme substrate > DG01633  CYP3A/CYP3A4 substrate > DG02913  CYP3A4 substrate
- Target-based classification of drugs > Enzymes > Oxidoreductases (EC1) > Cytochrome P450 > CYP17A1
- New drug approvals in the USA [br08319.html] > New molecular entities and new therapeutic biological products
- New drug approvals in Europe [br08329.html] > European public assessment reports (EPAR) authorised medicine
- New drug approvals in Japan [br08318.html] > Drugs with new active ingredients
- New drug approvals in the USA, Europe and Japan [br08328.html] > Approval dates by FDA, EMA and PMDA
- Drug metabolizing enzymes and transporters [br08309.html] > Drug metabolizing enzymes

## Comment
- Therapeutic category: 4291
- ATC code: L02BX03
- Product: D09701<JP/US>
- Product (mixture): D12653<US>

## Cross-references
- CAS: 154229-18-2
- PubChem: 124490441
- ChEBI: 68639
- LigandBox: D09701
